Published model iPP668: Nucleotides
Organism: an organism that the file does not name
5 reactions.
The model file names no subsystems; reactions are grouped by the subsystem or pathway that their identifiers have in BiGG, VMH, KEGG or MetaCyc, so a group may be only a fragment of its pathway.

1. Adentylate kinase  GTP, EC 2.7.4.10, 2.7.4.4
   amp + gtp <-> adp + gdp  (mitochondria)

2. Adenosine monophosphate deaminase, EC 3.5.4.17, 3.5.4.6
   amp + h2o + h -> imp + nh4  (cytoplasm)

3. Sulfate adenylyltransferase, EC 2.7.7.4
   atp + h + so4 -> aps + ppi  (cytoplasm)

4. Thioredoxin reductase  NADPH, EC 1.6.4.5, 1.8.1.9
   h + nadph + trdox -> nadp + trdrd  (mitochondria)

5. UMP kinase  nuclear, EC 2.7.4.14, 2.7.4.22, 2.7.4.4
   atp + ump <-> adp + udp  (nucleus)